MNXR114333: 5-methylcytosine in DNA,2-oxoglutarate:oxygen oxidoreductase

Reaction: 2-oxoglutarate (MNXM1368744) + 5-Methylcytosine in DNA (MNXM729219) + O2 (MNXM735438) = CO2 (MNXM13) + succinate (MNXM25) + 5-Hydroxymethylcytosine in DNA (MNXM726897)
Mass and charge balanced.
EC numbers: 1.14.11.80 (methylcytosine dioxygenase)

The same reaction in each source database:
- KEGG R11030 (5-methylcytosine in DNA,2-oxoglutarate:oxygen oxidoreductase): 5-Methylcytosine in DNA + 2-Oxoglutarate + Oxygen <=> 5-Hydroxymethylcytosine in DNA + Succinate + CO2
